Organism: Chlorobaculum tepidum (strain ATCC 49652 / DSM 12025 / NBRC 103806 / TLS) (Chlorobium tepidum)

Member: Phosphate acyltransferase, gene plsX (CT2113), UniProt Q8KAP3, EC 2.3.1.274
  a fatty acyl-[ACP] + phosphate = an acyl phosphate + holo-[ACP] [RHEA:42292]
  Location: Cytoplasm
  Evidence for the pathway: by sequence model
Member: Glycerol-3-phosphate acyltransferase, gene plsY (CT0093), UniProt Q8KG75, EC 2.3.1.275
  an acyl phosphate + sn-glycerol 3-phosphate = a 1-acyl-sn-glycero-3-phosphate + phosphate [RHEA:34075]
  Location: Cell inner membrane; Multi-pass membrane protein
  Function: Catalyzes the transfer of an acyl group from acyl-phosphate (acyl-PO(4)) to glycerol-3-phosphate (G3P) to form lysophosphatidic acid (LPA). This enzyme utilizes acyl-phosphate as fatty acyl donor, but not acyl-CoA or acyl-ACP.
  Evidence for the pathway: by sequence model

Pathway: phospholipid metabolism (lipid metabolism) in Chlorobaculum tepidum (strain ATCC 49652 / DSM 12025 / NBRC 103806 / TLS) (Chlorobium tepidum).
